Organism: Lactococcus lactis subsp. cremoris (strain MG1363)

Sub-pathway: phenylpyruvate from prephenate
Step 1 of 1: Prephenate dehydratase, gene pheA (llmg_1924), UniProt P43909, EC 4.2.1.51
  prephenate + H(+) = 3-phenylpyruvate + CO2 + H2O [RHEA:21648]

Pathway: L-phenylalanine biosynthesis (amino-acid biosynthesis) in Lactococcus lactis subsp. cremoris (strain MG1363).
